Organism: Pseudomonas aeruginosa PAO1
Location: Cytoplasmic
General function: regulation of transcription, DNA-templated
Specific function: sequence-specific DNA binding transcription factor activity, sequence-specific DNA binding, DNA binding

Protein: probable transcriptional regulator (PA2489)